Organism: Escherichia coli K-12 MG1655
EC: 3.4.11.9
Location: Cytoplasm
General function: Involved in aminopeptidase activity
Specific function: Release of any N-terminal amino acid, including proline, that is linked to proline, even from a dipeptide or tripeptide

Gene Ontology
Function: aminopeptidase activity; binding; catalytic activity; cation binding; exopeptidase activity; hydrolase activity; ion binding; manganese ion binding; metal ion binding; metalloexopeptidase activity; metallopeptidase activity; peptidase activity; peptidase activity, acting on L-amino acid peptides; transition metal ion binding
Process: cellular process; macromolecule metabolic process; metabolic process; protein metabolic process; proteolysis

References
PMID 9278503, PMID 16738553, PMID 1339425, PMID 9520390, PMID 2659585

Protein: Xaa-Pro aminopeptidase (pepP, b2908, UniProt P15034); also called Aminoacylproline aminopeptidase, Aminopeptidase P II, APP-II, X-Pro aminopeptidase